Pathway: UMP biosynthesis via de novo pathway
Organism: Brachyspira hyodysenteriae (strain ATCC 49526 / WA1)

Class: Pyrimidine metabolism

Sub-pathway: (S)-dihydroorotate from bicarbonate
Step 2 of 3: Aspartate carbamoyltransferase catalytic subunit, gene pyrB (BHWA1_00046), UniProt C0QVX1, EC 2.1.3.2
  carbamoyl phosphate + L-aspartate = N-carbamoyl-L-aspartate + phosphate + H(+) [RHEA:20013]
  Evidence for the pathway: by sequence model

Sub-pathway: orotate from (S)-dihydroorotate (NAD(+) route)
Step 1 of 1: Dihydroorotate dehydrogenase B (NAD(+)), catalytic subunit, gene pyrD (BHWA1_02606), UniProt C0QYH6, EC 1.3.1.14
  (S)-dihydroorotate + NAD(+) = orotate + NADH + H(+) [RHEA:13513]
  Cofactors: FMN
  Location: Cytoplasm
  Function: Catalyzes the conversion of dihydroorotate to orotate with NAD(+) as electron acceptor.
